EC 6.3.4.2: CTP synthase (glutamine hydrolysing) (BRENDA) (part 3 of 5)
Reaction: ATP + UTP + L-glutamine = ADP + phosphate + CTP + L-glutamate

KM:
- kinetic mechanism, activation and inhibition kinetics; Escherichia coli [Lunn 2007]
- kinetics of wild-type and mutants; Escherichia coli [Lunn 2008]
- maximally active at physiological concentrations of ATP, GTP, and glutamine, whereas the Km and IC50 values for the substrate UTP and the product CTP, respectively, are close to their physiological concentrations; Homo sapiens [Kassel 2010]
- positive cooperativity for ATP and UTP; Escherichia coli [Roy 2010]
- 0.002 mM for ATP; Homo sapiens [Chang 2007]
- 0.027 mM for L-Gln (wild-type, pH 8.1, 37°C); Homo sapiens [Kassel 2010]
- 0.027 mM for UTP (pH 8.0, 25°C, without GTP); Escherichia coli [Lewis 1989]
- 0.04 mM for UTP (pH 8.0, 30°C, phosphorylated enzyme, in presence of 2 mM ATP); Saccharomyces cerevisiae [Yang 1996]
- 0.05 mM for UTP (pH 8.0, 30°C, native enzyme, in presence of 2 mM ATP); Saccharomyces cerevisiae [Yang 1996]
- 0.054 mM for ATP (pH 8.0, 25°C, without GTP); Escherichia coli [Lewis 1989]
- 0.063 mM for Gln-OH (37°C, pH 8.0, mutant enzyme L109A); Escherichia coli [Lunn 2004]
- 0.07 mM for ATP; Trypanosoma brucei [Fijolek 2007]
- 0.07 mM for GTP; Bos taurus, Rattus norvegicus, Trypanosoma brucei [Weinfeld 1978, Williams 1978, Fijolek 2007]
- 0.07 mM for UTP; Bos taurus [Weinfeld 1978]
- 0.07 mM for UTP (pH 8.0, mutant enzyme S354A, kinetic constant determined with 0.5 mM ATP); Saccharomyces cerevisiae [Park 2003]
- 0.071 mM for UTP (pH 8.0, 25°C, activation with GTP); Escherichia coli [Lewis 1989]
- 0.072 mM for L-Gln (mutant S568A, pH 8.1, 37°C); Homo sapiens [Kassel 2010]
- 0.08 mM for UTP (pH 8.0, 30°C, native enzyme or phosphorylated enzyme, in presence of 0.5 mM ATP); Saccharomyces cerevisiae [Yang 1996]
- 0.097 mM for ATP (pH 7.2); Chlamydia trachomatis [Wylie 1996b]
- 0.1 mM for L-Gln (wild-type, pH 8.1, 37°C); Homo sapiens [Kassel 2010]
- 0.1 mM for L-glutamine (pH 7.4 37°C, crude extract); Rattus norvegicus [Williams 1978]
- 0.1 mM for UTP (pH 8.0, mutant enzyme S330A, kinetic constant determined with 0.5 mM ATP); Saccharomyces cerevisiae [Park 2003]
- 0.16 mM for UTP; Trypanosoma brucei [Fijolek 2007]
- 0.165 mM for Gln-OH (37°C, pH 8.0, wild-type enzyme); Escherichia coli [Lunn 2004]
- 0.19 mM for UTP (wild-type, pH 8.1, 37°C); Homo sapiens [Kassel 2010]
- 0.196 mM for glutamine (mutant K306A, presence of 1 mM ATP, 1 mM UTP); Escherichia coli [MacLeod 2006]
- 0.206 mM for glutamine (wild-type protein, presence of 3 mM ATP, 2 mM UTP); Escherichia coli [MacLeod 2006]
- 0.259 mM for Gln (30°C, pH 8.0); Lactococcus lactis [Willemös 2004]
- 0.26 mM for L-glutamine; Trypanosoma brucei [Fijolek 2007]
- 0.345 mM for glutamine (wild-type protein, presence of 1 mM ATP, 1 mM UTP); Escherichia coli [MacLeod 2006]
- 0.354 mM for Gln (37°C, pH 8.0, wild-type enzyme); Escherichia coli [Lunn 2004]
- 0.42 mM for UTP (mutant S568A, pH 8.1, 37°C); Homo sapiens [Kassel 2010]
- 0.424 mM for glutamine (mutant K306A, presence of 3 mM ATP, 2 mM UTP); Escherichia coli [MacLeod 2006]
- 0.497 mM for Gln (37°C, pH 8.0, mutant enzyme L109A); Escherichia coli [Lunn 2004]
- 0.59 mM for UTP (wild-type, pH 8.1, 37°C); Homo sapiens [Kassel 2010]
- 0.627 mM for NH3 (mutant K306A, presence of 1 mM ATP, 1 mM UTP); Escherichia coli [MacLeod 2006]
- 0.8 mM for UTP (mutant S571A, pH 8.1, 37°C); Homo sapiens [Kassel 2010]
- 1.47 mM for NH3 (mutant K306A, presence of 3 mM ATP, 2 mM UTP); Escherichia coli [MacLeod 2006]
- 1.54 mM for NH3 (mutant K297A, presence of 1 mM ATP, 1 mM UTP); Escherichia coli [MacLeod 2006]
- 1.9 mM for UTP (C-terminal deletion mutant, pH 8.1, 37°C); Homo sapiens [Kassel 2010]
- 12.4 mM for UTP (pH 8.0, 65°C); Anoxybacillus gonensis [Sandalli 2014]
- 2.15 mM for NH3 (37°C, pH 8.0, wild-type enzyme); Escherichia coli [Lunn 2004]
- 2.15 mM for NH3 (wild-type protein, presence of 1 mM ATP, 1 mM UTP); Escherichia coli [MacLeod 2006]
- 2.17 mM for NH3 (37°C, pH 8.0, mutant enzyme L109A); Escherichia coli [Lunn 2004]
- 2.79 mM for NH3 (wild-type protein, presence of 3 mM ATP, 2 mM UTP); Escherichia coli [MacLeod 2006]
- 39.4 mM for L-glutamine (37°C, pH 8.0, wild-type enzyme); Escherichia coli [Lunn 2004]
- 54 mM for NH4+ (30°C, pH 8.0, wild-type enzyme); Lactococcus lactis [Willemös 2005]
- 56 mM for NH4+ (30°C, pH 8.0, mutant enzyme G360A); Lactococcus lactis [Willemös 2005]
- 57 mM for NH4+ (30°C, pH 8.0, mutant enzyme R359M); Lactococcus lactis [Willemös 2005]
- 75.3 mM for NH2OH (37°C, pH 8.0, mutant enzyme L109A); Escherichia coli [Lunn 2004]
- 78 mM for NH4+ (30°C, pH 8.0, mutant enzyme E362Q); Lactococcus lactis [Willemös 2005]
- 82.8 mM for NH2OH (37°C, pH 8.0, wild-type enzyme); Escherichia coli [Lunn 2004]
- 92 mM for NH4+ (30°C, pH 8.0, mutant enzyme G360P); Lactococcus lactis [Willemös 2005]
- 92 mM for NH4+ (30°C, pH 8.0, mutant enzyme R359P); Lactococcus lactis [Willemös 2005]

kcat:
- 0.0058 s-1 for 2',3'-dialdehyde adenosine 5'-triphosphate (K306A: replacement of lysine 306 by alanine reduces the rate of 2',3'-dialdehyde adenosine 5'-triphosphate-dependent inactivation); Escherichia coli [MacLeod 2006]
- 0.031-0.51 s-1 for NH3 (mutant K306A, presence of 3 mM ATP, 2 mM UTP); Escherichia coli [MacLeod 2006]
- 0.054 s-1 for 2',3'-dialdehyde adenosine 5'-triphosphate (in the presence of 10 mM UTP); Escherichia coli [MacLeod 2006]
- 0.063 s-1 for Gln-OH (37°C, pH 8.0, mutant enzyme L109A); Escherichia coli [Lunn 2004]
- 0.08 s-1 for UTP (pH 8.0, 37°C, mutant G142A with L-glutamine, in presence of 0.25 mM GTP); Escherichia coli [Lunn 2008]
- 0.18 s-1 for NH3 (pH 8.0, mutant enzyme H118A); Escherichia coli [Iyengar 2003]
- 0.233 s-1 for glutamine (reaction without GTP); Escherichia coli [Koshland jr. 1974]
- 0.453 s-1 for Gln-OH (37°C, pH 8.0, wild-type enzyme); Escherichia coli [Lunn 2004]
- 0.67 s-1 for UTP (pH 8.0, 37°C, mutant G143A with L-glutamine, in presence of 0.25 mM GTP); Escherichia coli [Lunn 2008]
- 0.762 s-1 for UTP (pH 8.0, 65°C); Anoxybacillus gonensis [Sandalli 2014]
- 0.92 s-1 for NH3 (pH 8.0, mutant enzyme E103A); Escherichia coli [Iyengar 2003]
- 1.03 s-1 for Gln (pH 8.0, mutant enzyme L109F); Escherichia coli [Iyengar 2003]
- 1.28 s-1 for glutamine (mutant K306A, presence of 1 mM ATP, 1 mM UTP); Escherichia coli [MacLeod 2006]
- 1.35 s-1 for glutamine (mutant K306A, presence of 3 mM ATP, 2 mM UTP); Escherichia coli [MacLeod 2006]
- 1.41 s-1 for L-glutamine (37°C, pH 8.0, wild-type enzyme); Escherichia coli [Lunn 2004]
- 1.49 s-1 for Gln (30°C, pH 8.0); Lactococcus lactis [Willemös 2004]
- 1.5 s-1 for 2'-deoxy-GTP (no guanosine); Escherichia coli [Lunn 2007]
- 1.5 s-1 for glutamine (wild-type protein, presence of 3 mM ATP, 2 mM UTP); Escherichia coli [MacLeod 2006]
- 1.53 s-1 for Gln (pH 8.0, mutant enzyme R105A); Escherichia coli [Iyengar 2003]
- 1.64 s-1 for Gln (pH 8.0, mutant enzyme L109A); Escherichia coli [Iyengar 2003]
- 1.8 s-1 for NH4+ (30°C, pH 8.0, mutant enzyme G360P); Lactococcus lactis [Willemös 2005]
- 1.86 s-1 for Gln (37°C, pH 8.0, mutant enzyme L109A); Escherichia coli [Lunn 2004]
- 1.96 s-1 for NH3 (pH 8.0, mutant enzymeR104A); Escherichia coli [Iyengar 2003]
- 10.1 s-1 for NH3 (37°C, pH 8.0, mutant enzyme L109A); Escherichia coli [Lunn 2004]
- 10.1 s-1 for NH4+ (30°C, pH 8.0, mutant enzyme E362Q); Lactococcus lactis [Willemös 2005]
- 10.3 s-1 for GTP (0.1 mM guanosine); Escherichia coli [Lunn 2007]
- 10.4 s-1 for NH3 (pH 8.0, mutant enzyme C379S); Escherichia coli [Bearne 2001]
- 10.6 s-1 for GTP (no guanosine); Escherichia coli [Lunn 2007]
- 10.8 s-1 for ATP (K297A, presence of 2 mM UTP); Escherichia coli [MacLeod 2006]
- 11 s-1 for NH3 (pH 8.0, mutant enzyme L109F); Escherichia coli [Iyengar 2003]
- 11.3 s-1 for NH3 (wild-type protein, presence of 3 mM ATP, 2 mM UTP); Escherichia coli [MacLeod 2006]
- 12.2 s-1 for NH3 (pH 8.0, mutant enzyme K102A); Escherichia coli [Iyengar 2003]
- 12.8 s-1 for ATP (wild-type protein, presence of 2 mM UTP); Escherichia coli [MacLeod 2006]
- 13.7 s-1 for UTP (wild-type protein, presence of 3 mM ATP); Escherichia coli [MacLeod 2006]
- 14 s-1 for NH2OH (37°C, pH 8.0, wild-type enzyme); Escherichia coli [Lunn 2004]
- 14 s-1 for UTP (K297A, presence of 3 mM ATP); Escherichia coli [MacLeod 2006]
- 14.1 s-1 for NH2OH (37°C, pH 8.0, mutant enzyme L109A); Escherichia coli [Lunn 2004]
- 2.17 s-1 for Gln (pH 8.0, mutant enzyme G110A); Escherichia coli [Iyengar 2003]
- 2.19 s-1 for NH3 (mutant K306A, presence of 1 mM ATP, 1 mM UTP); Escherichia coli [MacLeod 2006]
- 2.25 s-1 for NH3 (reaction with or without GTP); Escherichia coli [Koshland jr. 1974]
- 2.8 s-1 for O-methylguanosine 5'-triphosphate (no guanosine); Escherichia coli [Lunn 2007]
- 3.5 s-1 for Gln (pH 8.0, mutant enzyme D107A); Escherichia coli [Iyengar 2003]
- 4 s-1 for guanosine 5'-tetraphosphate (no guanosine); Escherichia coli [Lunn 2007]
- 4.18 s-1 for NH3 (pH 8.0, mutant enzyme G110A); Escherichia coli [Iyengar 2003]
- 4.2 s-1 for UTP (pH 8.0, 37°C, mutant G146A with L-glutamine, in presence of 0.25 mM GTP); Escherichia coli [Lunn 2008]
- 4.22 s-1 for Gln (pH 8.0, mutant enzyme K102A); Escherichia coli [Iyengar 2003]
- 5 s-1 for UTP (pH 8.0, 37°C, wild-type enzyme with L-glutamine, in presence of 0.25 mM GTP); Escherichia coli [Lunn 2008]
- 5.1 s-1 for NH4+ (30°C, pH 8.0, mutant enzyme R359P); Lactococcus lactis [Willemös 2005]
- 5.2 s-1 for ITP (no guanosine); Escherichia coli [Lunn 2007]
- 6.1 s-1 for Gln (37°C, pH 8.0, wild-type enzyme); Escherichia coli [Lunn 2004]
- 6.1 s-1 for Gln (pH 8.0, wild-type enzyme); Escherichia coli [Iyengar 2003]
- 6.1 s-1 for glutamine (wild-type protein, presence of 1 mM ATP, 1 mM UTP); Escherichia coli [MacLeod 2006]
- 6.26 s-1 for ATP (K306A, presence of 2 mM UTP); Escherichia coli [MacLeod 2006]
- 6.3 s-1 for NH4+ (30°C, pH 8.0, wild-type enzyme); Lactococcus lactis [Willemös 2005]
- 6.7 s-1 for glutamine (pH 8.0, wild-type enzyme); Escherichia coli [Bearne 2001]
- 6.9 s-1 for NH4+ (30°C, pH 8.0, mutant enzyme R359M); Lactococcus lactis [Willemös 2005]
- 6.9 s-1 for UTP (K306A, presence of 2 mM ATP); Escherichia coli [MacLeod 2006]
- 7.5 s-1 for NH4+ (30°C, pH 8.0, mutant enzyme G360A); Lactococcus lactis [Willemös 2005]
- 7.59 s-1 for NH3 (mutant K306A, presence of 3 mM ATP, 2 mM UTP); Escherichia coli [MacLeod 2006]
- 7.97 s-1 for NH3 (pH 8.0, mutant enzyme L109A); Escherichia coli [Iyengar 2003]
- 8.1 s-1 for glutamine (pH 8.0, recombinant His6-tagged enzyme); Escherichia coli [Bearne 2001]
- 8.2 s-1 for GTP (0.2 mM guanosine); Escherichia coli [Lunn 2007]
- 8.5 s-1 for 6-thioguanosine 5'-triphosphate (no guanosine, kact: 8.5/sec, KA: 0.035 mM, Ki: 0.27 mM); Escherichia coli [Lunn 2007]
- 8.59 s-1 for NH3 (mutant K297A, presence of 1 mM ATP, 1 mM UTP); Escherichia coli [MacLeod 2006]
- 8.7 s-1 for NH3 (pH 8.0, mutant enzyme D107A); Escherichia coli [Iyengar 2003]
- 8.88 s-1 for NH3 (pH 8.0, mutant enzyme R105A); Escherichia coli [Iyengar 2003]
- 9.4 s-1 for NH3 (pH 8.0, wild-type enzyme); Escherichia coli [Iyengar 2003]
- 9.5 s-1 for NH3 (37°C, pH 8.0, wild-type enzyme); Escherichia coli [Lunn 2004]
- 9.5 s-1 for NH3 (wild-type protein, presence of 1 mM ATP, 1 mM UTP); Escherichia coli [MacLeod 2006]
- 9.9 s-1 for NH3 (pH 8.0, mutant enzyme C379A); Escherichia coli [Bearne 2001]

Specific activity:
- CTP synthetase 1 activity of the T455A mutant enzyme is 2fold higher than the wild type enzyme. T455A mutation causes a 44% decrease in the amount of human CTP synthetase 1 that is phosphorylated in Saccharomyces cerevisiae cells, accompanied by a 2.5fold increase in the cellular concentration of CTP and a 1.5-fold increase in the choline-dependent synthesis of phosphatidylcholine; Homo sapiens [Choi 2007]
- S462A mutation results in 61%-reduced CTP synthetase 1 phosphorylation. The Saccharomyces cerevisiae-expressed and purified S462A mutant enzyme exhibits a 2fold reduction in CTP synthetase 1 activity, whereas the purified T455A mutant enzyme exhibited a 2fold elevation in CTP synthetase 1 activity, implying that that protein kinase C phosphorylation at Ser462 stimulates human CTP synthetase 1 activity, whereas phosphorylation at Thr455 inhibits activity; Homo sapiens [Chang 2007]
- T455A mutation results in 58%-reduced CTP synthetase 1 phosphorylation. The Saccharomyces cerevisiae-expressed and purified S462A mutant enzyme exhibits a 2fold reduction in CTP synthetase 1 activity, whereas the purified T455A mutant enzyme exhibited a 2fold elevation in CTP synthetase 1 activity, implying that that protein kinase C phosphorylation at Ser462 stimulates human CTP synthetase 1 activity, whereas phosphorylation at Thr455 inhibits activity; Homo sapiens [Chang 2007]
- Thr 455 is identified as a major site of phosphorylation by protein kinase A, phosphorylation at Thr455 results in the inhibition of activity in vitro and in vivo. Data indicate that phosphorylation at Thr455 attenuates the choline-dependent synthesis of phosphatidylcholine when CTP synthetase 1 enzyme is expressed in Saccharomyces cerevisiae; Homo sapiens [Choi 2007]
- a structure-activity study using a variety of GTP and guanosine analogues reveals that only a few GTP analogues are capable of activating Gln-dependent CTP formation to varying degrees: GTP > 6-thio-GTP > ITP> guanosine 5'-tetraphosphate > O-methyl-GTP > 2'-deoxy-GTP. No activation is observed with guanosine, GMP, GDP, 2',3'-dideoxy-GTP, acycloguanosine, and acycloguanosine monophosphate indicating that the 5'-triphosphate, 2'-OH, and 3'-OH are required for full activation. The 2-NH2 group is important in binding recognition while substituents at the 6-position are important in activation.; Escherichia coli [Lunn 2007]
- during the purification, the specific activity of the enzyme preparation increased 836fold and the total yield is 28%; Trypanosoma brucei [Fijolek 2007]
- fast assay allows the processing of a large number of samples; Bos taurus [Kuilenburg 1994]
- low serum is found to decrease CTPS1 activity, and incubation with the glycogen synthase kinase 3 inhibitor indirubin-3-monoxime protects against this decrease in activity. Incubation with an alkaline phosphatase increases CTPS1 activity in a time-dependent manner, demonstrating that phosphorylation inhibits CTPS1 activity; Homo sapiens [Higgins 2007]
- 0.00066 µmol/min/mg (crude extract of protein); Trypanosoma brucei [Fijolek 2007]
- 0.0025 µmol/min/mg (specific activity of Escherichia coli expressed enzyme, after a 20 min incubation with protein kinase C, the activity of the CTP synthetase was stimulated 95fold); Homo sapiens [Chang 2007]
- 0.015 µmol/min/mg; Bos taurus [Weinfeld 1978, McPartland 1976]
- 0.06 µmol/min/mg; Mus musculus [Kizaki 1981]
- 0.1119 µmol/min/mg (1st Talon eluate); Trypanosoma brucei [Fijolek 2007]
- 0.2 µmol/min/mg (mutant enzyme S354A); Saccharomyces cerevisiae [Park 2003]
- 0.3 µmol/min/mg (mutant enzyme S36A); Saccharomyces cerevisiae [Park 2003]
- 0.3986 µmol/min/mg (TEV-cleaved 2nd Talon flow-through); Trypanosoma brucei [Fijolek 2007]
- 0.5515 µmol/min/mg (concentrated SourceQ flow-through); Trypanosoma brucei [Fijolek 2007]
- 0.6 µmol/min/mg (mutant enzyme S454A); Saccharomyces cerevisiae [Park 2003]
- 0.66 µmol/min/mg (wild-type enzyme); Saccharomyces cerevisiae [Park 2003]
- 0.83 µmol/min/mg (mutant enzyme S330A); Saccharomyces cerevisiae [Park 2003]
- 1.3 µmol/min/mg; Saccharomyces cerevisiae [Pappas 1999]
- 2.51 µmol/min/mg; Saccharomyces cerevisiae [Yang 1994]
- 5.8-6.1 µmol/min/mg; Escherichia coli [Zalkin 1985, Long 1978, Koshland jr. 1974]
- 8.7 µmol/min/mg; Escherichia coli [Anderson 1983]

Function:
- malfunction (mutations disrupting CTP synthase isoform C or isoform A expression results in cytoophidium disassembly); Drosophila melanogaster [Azzam 2013]
- physiological function (CTP synthase forms filaments in Caulobacter crescentus, and the filaments it forms regulate the curvature of Caulobacter crescentus cells independently of its catalytic function. The morphogenic role of CTP synthase requires its functional interaction with the intermediate filament, crescentin); Caulobacter vibrioides [Ingerson-Mahar 2010]
- physiological function (CTP synthase protein molecules form filamentous structures termed cytoophidia or CTP synthase filaments in the cytoplasm and nucleus); Mus musculus, Homo sapiens [Gou 2014]
- physiological function (Myc protein levels correlate with cytoophidium abundance in follicle epithelia. Reducing Myc levels results in cytoophidium loss and small nuclear size in follicle cells, while overexpression of Myc increases the length of cytoophidia and the nuclear size of follicle cells. Ectopic expression of Myc induces cytoophidium formation in late stage follicle cells. Furthermore, knock-down of CTPsyn is sufficient to suppress the overgrowth phenotype induced by Myc overexpression); Drosophila melanogaster [Aughey 2016]
- physiological function (central role of CTP in the biosynthesis of nucleic acids, phospholipids, and sialic acid); Escherichia coli [Roy 2010]
- physiological function (destabilization of the active tetrameric form of the enzyme increases filament formation. The sites responsible for feedback inhibition and allosteric activation control filament length, implying that multiple regions of the enzyme can influence filament structure. Blocking catalysis without disrupting the regulatory sites of the enzyme does not affect filament formation or length); Saccharomyces cerevisiae [Noree 2014]
- physiological function (in ovarian germline cells CTPS filaments are catalytically active and their assembly is regulated by the non-receptor tyrosine kinase DAck. Egg chambers from flies deficient in DAck catalytic activity exhibit disrupted CTPS filament architecture and morphological defects that correlate with reduced fertility. Ovaries from these flies exhibit reduced levels of total RNA); Drosophila melanogaster [Strochlic 2014]
- physiological function (overexpression of CTPS by in utero electroporation in the embryonic mouse brain induces formation of cytoophidia in developing cortical neurons and impairs neuronal migration. The increase of cytoophidia accelerates neuronal differentiation and inhibits neural progenitor cell proliferation by reducing their mitotic activity. The cytoophidia diffuse during the early G1-phase of the cell cycle); Mus musculus [Li 2018]
- physiological function in cytoophidium assembly, formation of heteromeric CTP synthase filaments takes place, which is disrupted by CTP synthase carrying a mutated N-terminal alanine residue; Drosophila melanogaster [Huang 2017]

Localisation:
- CTP synthase forms filaments; Escherichia coli [Ingerson-Mahar 2010]
- CTP synthase forms filaments in Caulobacter crescentus, and the filaments it forms regulate the curvature of Caulobacter crescentus cells independently of its catalytic function. The morphogenic role of CTP synthase requires its functional interaction with the intermediate filament, crescentin; Caulobacter vibrioides [Ingerson-Mahar 2010]
- cytoophidium (CTP synthase isoform C forms the cytoophidium); Drosophila melanogaster [Azzam 2013]
- cytoophidium (filamentary structure present in all major cell types, exhibits a characteristically elongated and serpentine form); Drosophila melanogaster [Liu 2010]
- cytoophidium in cytoophidium assembly, formation of heteromeric CTP synthase filaments takes place, which is disrupted by CTP synthase carrying a mutated N-terminal alanine residue; Drosophila melanogaster [Huang 2017]
- cytoplasm; Mus musculus, Homo sapiens [Gou 2014]
- cytoplasm (CTP synthase isoform B distributes diffusely in the cytoplasm); Drosophila melanogaster [Azzam 2013]
- cytosol; Bos taurus, Homo sapiens, Saccharomyces cerevisiae [McPartland 1976, Chang 2008]
- microtubule; Homo sapiens [Higgins 2008]
- nucleus; Mus musculus, Homo sapiens [Gou 2014]
- nucleus (CTP synthase isoform A localizes in the nucleus); Drosophila melanogaster [Azzam 2013]

Source tissue:
- pfCTP synthetase exists at all stages of intracellular parasite life cycle; Plasmodium falciparum [Yuan 2005]
- the URA7 mRNA is 2-fold more abundant than the URA8 transcript; Saccharomyces cerevisiae [Chang 2008]
- transcribed and translated primarily during the mid and late stages of the Chlamydial growth cycle; Chlamydia trachomatis [Wylie 1996b]
- 3T3-L1 cell; Mus musculus [Gou 2014]
- accessory sex gland; Drosophila melanogaster [Chang 2017]
- adult; Drosophila melanogaster [Azzam 2013]
- BNL-HCC cell; Mus musculus [Gou 2014]
- brain; Drosophila melanogaster [Liu 2010, Chang 2017]
- brain (embryonic brain); Mus musculus [Li 2018]
- colonic cancer cell; Homo sapiens [van Kuilenburg 2000b]
- Ehrlich ascites carcinoma cell; Mus musculus [Kizaki 1985, Kizaki 1982, Kizaki 1981, Kizaki 1987]
- elementary body; Chlamydia trachomatis [Wylie 1996b]
- embryo; Drosophila melanogaster [Azzam 2013]
- embryo (embryonic brain); Mus musculus [Li 2018]
- erythrocyte; Homo sapiens [Verschuur 1999]
- germ cell (ovarian germline cell); Drosophila melanogaster [Strochlic 2014]
- granulocyte; Homo sapiens [Verschuur 1999]
- gut; Drosophila melanogaster [Liu 2010, Chang 2017]
- HeLa cell; Homo sapiens [Gou 2014]
- HL-60 cell; Homo sapiens [van Kuilenburg 1998]
- Huh-7 cell; Homo sapiens [Chang 2017]
- L-1210 cell; Mus musculus [Kang 1989]
- larva; Drosophila melanogaster [Azzam 2013]
- leukemia cell (significantly higher activity is detected in leukaemic cells of children suffering from acute lymphocytic leukemia than in lymphocytes of healthy controls); Homo sapiens [Verschuur 2000]
- liver; Bos taurus, Mus musculus [McPartland 1976, Kuilenburg 1994, Kang 1989]
- liver (calf); Bos taurus [Weinfeld 1978]
- liver (in the liver tumours of slow and medium growth rate the specific activity of CTP synthetase is increased 1.8fold to 3.6fold that of normal rat livers, the activity increases from 4.6fold to 11.2fold in rapidly growing hepatomas); Rattus norvegicus [Williams 1978]
- lymph gland; Drosophila melanogaster [Liu 2010]
- lymph node; Drosophila melanogaster [Chang 2017]
- lymphocyte; Homo sapiens [Verschuur 1999]
- male accessory gland; Drosophila melanogaster [Liu 2010]
- MH-3924 cell; Rattus norvegicus [Williams 1978]
- monocyte; Homo sapiens [Verschuur 1999]
- ovarian follicle (Myc protein levels correlate with cytoophidium abundance in follicle epithelia); Drosophila melanogaster [Aughey 2016]
- ovary; Drosophila melanogaster [Liu 2010]
- ovary (cytoophidia are present in all major cell types in the ovary); Drosophila melanogaster [Chang 2017]
- pupa; Drosophila melanogaster [Azzam 2013]
- reticulate body; Chlamydia trachomatis [Wylie 1996b]
- salivary gland; Drosophila melanogaster [Liu 2010, Chang 2017]
- testis; Drosophila melanogaster [Liu 2010, Chang 2017]
- thrombocyte (highest activity is found in thombocytes, followed by monocytes, lymphocytes, granulocytes and erythrocytes); Homo sapiens [Verschuur 1999]
- trachea; Drosophila melanogaster [Liu 2010, Chang 2017]

References:
[Iyengar 2003] Iyengar, A.; Bearne, S.L. Aspartate-107 and leucine-109 facilitate efficient coupling of glutamine hydrolysis to CTP synthesis by Escherichia coli CTP synthase (2003), Biochem. J., 369, 497-507.
[Bearne 2001] Bearne, S.L.; Hekmat, O.; Macdonnell, J.E. Inhibition of Escherichia coli CTP synthase by glutamate gamma-semialdehyde and the role of the allosteric effector GTP in glutamine hydrolysis (2001), Biochem. J., 356, 223-232.
[Verschuur 1999] Verschuur, A.C.; van Gennip, A.H.; Muller, E.J.; Voute, P.A.; Vreken, P.; Van Kuilenburg, A.B. Cytidine triphosphate synthase activity and mRNA expression in normal human blood cells (1999), Biol. Chem., 380, 41-46.
[Verschuur 2000] Verschuur, A.C.; Van Gennip, A.H.; Leen, R.; Meinsma, R.; Voute, P.A.; van Kuilenburg, A.B. In vitro inhibition of cytidine triphosphate synthetase activity by cyclopentenyl cytosine in paediatric acute lymphocytic leukaemia (2000), Br. J. Haematol., 110, 161-169.
[van Kuilenburg 1998] van Kuilenburg, A.B.P.; Elzinga, L.; Van Gennip, A.H. Kinetic properties of CTP synthetase from HL-60 cells (1998), Adv. Exp. Med. Biol., 431, 255-258.
[van Kuilenburg 2000b] van Kuilenburg, A.B.P.; Meinsma, R.; Vreken, P.; Waterham, H.R.; van Gennip, A.H. Isoforms of human CTP synthetase (2000), Adv. Exp. Med. Biol., 486, 257-261.
[Park 2003] Park, T.S.; O'Brien, D.J.; Carman, G.M. Phosphorylation of CTP synthetase on Ser36, Ser330, Ser354, and Ser454 regulates the levels of CTP and phosphatidylcholine synthesis in Saccharomyces cerevisiae (2003), J. Biol. Chem., 278, 20785-20794.
[Pappas 1999] Pappas, A.; Park, T.S.; Carman, G.M. Characterization of a novel dUTP-dependent activity of CTP synthetase from Saccharomyces cerevisiae (1999), Biochemistry, 38, 16671-16677.
[Zalkin 1985] Zalkin, H. CTP synthetase (1985), Methods Enzymol., 113, 282-287.
[Kizaki 1985] Kizaki, H.; Ohsaka, F.; Sakurada, T. CTP synthetase from Ehrlich ascites tumor cells. Subunit stoichiometry and regulation of activity (1985), Biochim. Biophys. Acta, 829, 34-43.
[Anderson 1983] Anderson, P.M. CTP synthetase from Escherichia coli: an improved purification procedure and characterization of hysteretic and enzyme concentration effects on kinetic properties (1983), Biochemistry, 22, 3285-3292.
[Kizaki 1982] Kizaki, H.; Ohsaka, F.; Sakurada, T. Role of GTP in CTP synthetase from Ehrlich ascites tumor cells (1982), Biochem. Biophys. Res. Commun., 108, 286-291.
[Kizaki 1981] Kizaki, H.; Sakurada, T.; Weber, G. Purification and properties of CTP synthetase from Ehrlich ascites tumor cells (1981), Biochim. Biophys. Acta, 662, 48-54.
[Weinfeld 1978] Weinfeld, H.; Savage, C.R.; McPartland, R.P. CTP synthetase of bovine calf liver (1978), Methods Enzymol., 51, 84-90.
[Long 1978] Long, C.; Koshland jr., D.E. Cytidine triphosphate synthetase (1978), Methods Enzymol., 51, 79-83.
[Williams 1978] Williams, J.C.; Kizaki, H.; Weber, G.; Morris, H.P. Increased CTP synthetase activity in cancer cells (1978), Nature, 271, 71-73.
[McPartland 1976] McPartland, R.P.; Weinfeld, H. Cytidine 5'-triphosphate synthetase of calf liver (1976), J. Biol. Chem., 251, 4372-4378.
[Koshland jr. 1974] Koshland jr., D.E.; Levitzki, A. CTP synthetase and related enzymes (1974), The Enzymes, 3rd Ed. (Boyer, P. D. , ed. ), 10, 539-559.
[Yang 1996] Yang, W.L.; Carman, G.M. Phosphorylation and regulation of CTP synthetase from Saccharomyces cerevisiae by protein kinase A (1996), J. Biol. Chem., 271, 28777-28783.
[Kuilenburg 1994] Kuilenburg, A.B.P.; Elzinga, L.; van den Berg, A.A.; Slingerland, R.J.; van Gennip, A.H. A fast and novel assay of CTP synthetase. Evidence for hysteretic properties of the mammalian enzyme (1994), Anticancer Res., 14, 411-416.
[Lewis 1989] Lewis, D.A.; Villafranca, J.J. Investigation of the mechanism of CTP synthetase using rapid quench and isotope partitioning methods (1989), Biochemistry, 28, 8454-8459.
[Kang 1989] Kang, G.J.; Cooney, D.A.; Moyer, J.D.; Kelley, J.A.; Kim, H.Y.; Marquez, V.E.; Johns, D.G. Cyclopentenylcytosine triphosphate. Formation and inhibition of CTP synthetase (1989), J. Biol. Chem., 264, 713-718.
[Yang 1994] Yang, W.L.; McDonough, V.M.; Ozier-Kalogeropoulos, O.; Adeline, M.T.; Flocco, M.T.; Carman, G.M. Purification and characterization of CTP synthetase, the product of the URA7 gene in Saccharomyces cerevisiae (1994), Biochemistry, 33, 10785-10793.
[Wylie 1996b] Wylie, J.L.; Berry, J.D.; McClarty, G. Chlamydia trachomatis CTP synthetase: molecular characterization and developmental regulation of expression (1996), Mol. Microbiol., 22, 631-642.
[Kizaki 1987] Kizaki, H.; Ohsaka, F.; Sakurada, T. Synthesis of N4-substituted CTP by mammalian CTP synthetase (1987), Biochem. Biophys. Res. Commun., 145, 569-574.
[Willemös 2004] Willemös, M. Competition between ammonia derived from internal glutamine hydrolysis and hydroxylamine present in the solution for incorporation into UTP as catalysed by Lactococcus lactis CTP synthase (2004), Arch. Biochem. Biophys., 424, 105-111.
[Lunn 2004] Lunn, F.A.; Bearne, S.L. Alternative substrates for wild-type and L109A E. coli CTP synthases: kinetic evidence for a constricted ammonia tunnel (2004), Eur. J. Biochem., 271, 4204-4212.
[Willemös 2005] Willemös, M.; Molgaard, A.; Johansson, E.; Martinussen, J. Lid L11 of the glutamine amidotransferase domain of CTP synthase mediates allosteric GTP activation of glutaminase activity (2005), FEBS J., 272, 856-864.
[Yuan 2005] Yuan, P.; Hendriks, E.F.; Fernandez, H.R.; O'Sullivan, W.J.; Stewart, T.S. Functional expression of the gene encoding cytidine triphosphate synthetase from Plasmodium falciparum which contains two novel sequences that are potential antimalarial targets (2005), Mol. Biochem. Parasitol., 143, 200-208.
[MacLeod 2006] MacLeod, T.J.; Lunn, F.A.; Bearne, S.L. The role of lysine residues 297 and 306 in nucleoside triphosphate regulation of E. coli CTP synthase: inactivation by 2,3-dialdehyde ATP and mutational analyses (2006), Biochim. Biophys. Acta, 1764, 199-210.
[Fijolek 2007] Fijolek, A.; Hofer, A.; Thelander, L. Expression, purification, characterization, and in vivo targeting of trypanosome CTP synthetase for treatment of African sleeping sickness (2007), J. Biol. Chem., 282, 11858-11865.
[Chang 2007] Chang, Y.F.; Martin, S.S.; Baldwin, E.P.; Carman, G.M. Phosphorylation of human CTP synthetase 1 by protein kinase C: identification of Ser(462) and Thr(455) as major sites of phosphorylation (2007), J. Biol. Chem., 282, 17613-17622.
[Higgins 2007] Higgins, M.J.; Graves, P.R.; Graves, L.M. Regulation of human cytidine triphosphate synthetase 1 by glycogen synthase kinase 3 (2007), J. Biol. Chem., 282, 29493-29503.
[Choi 2007] Choi, M.G.; Carman, G.M. Phosphorylation of human CTP synthetase 1 by protein kinase A: identification of Thr455 as a major site of phosphorylation (2007), J. Biol. Chem., 282, 5367-5377.
[Lunn 2007] Lunn, F.A.; Macdonnell, J.E.; Bearne, S.L. Structural requirements for the activation of Escherichia coli CTP synthase by the allosteric effector GTP are stringent, but requirements for inhibition are Lax (2007), J. Biol. Chem., 283, 2010-2020.
[Lunn 2008] Lunn, F.A.; Macleod, T.J.; Bearne, S.L. Mutational analysis of conserved glycine residues 142, 143 and 146 reveals Gly(142) is critical for tetramerization of CTP synthase from Escherichia coli (2008), Biochem. J., 412, 113-121.
[Higgins 2008] Higgins, M.J.; Loiselle, D.; Haystead, T.A.; Graves, L.M. Human cytidine triphosphate synthetase 1 interacting proteins (2008), Nucleosides Nucleotides Nucleic Acids, 27, 850-857.
[Chang 2008] Chang, Y.F.; Carman, G.M. CTP synthetase and its role in phospholipid synthesis in the yeast Saccharomyces cerevisiae (2008), Prog. Lipid Res., 47, 333-339.
[Roy 2010] Roy, A.C.; Lunn, F.A.; Bearne, S.L. Inhibition of CTP synthase from Escherichia coli by xanthines and uric acids (2010), Bioorg. Med. Chem. Lett., 20, 141-144.
[Kassel 2010] Kassel, K.M.; Au, d.a..R.; Higgins, M.J.; Hines, M.; Graves, L.M. Regulation of human cytidine triphosphate synthetase 2 by phosphorylation (2010), J. Biol. Chem., 285, 33727-33736.
[Liu 2010] Liu, J.L. Intracellular compartmentation of CTP synthase in Drosophila (2010), J. Genet. Genomics, 37, 281-296.
[Ingerson-Mahar 2010] Ingerson-Mahar, M.; Briegel, A.; Werner, J.N.; Jensen, G.J.; Gitai, Z. The metabolic enzyme CTP synthase forms cytoskeletal filaments (2010), Nat. Cell Biol., 12, 739-746.
[Gou 2014] Gou, K.M.; Chang, C.C.; Shen, Q.J.; Sung, L.Y.; Liu, J.L. CTP synthase forms cytoophidia in the cytoplasm and nucleus (2014), Exp. Cell Res., 323, 242-253.
[Azzam 2013] Azzam, G.; Liu, J.L. Only one isoform of Drosophila melanogaster CTP synthase forms the cytoophidium (2013), PLoS Genet., 9, e1003256.
[Strochlic 2014] Strochlic, T.I.; Stavrides, K.P.; Thomas, S.V.; Nicolas, E.; OReilly, A.M.; Peterson, J.R. Ack kinase regulates CTP synthase filaments during Drosophila oogenesis (2014), EMBO Rep., 15, 1184-1191 .
[Huang 2017] Huang, Y.; Wang, J.J.; Ghosh, S.; Liu, J.L. Critical roles of CTP synthase N-terminal in cytoophidium assembly (2017), Exp. Cell Res., 354, 122-133 .
[Chang 2017] Chang, C.C.; Jeng, Y.M.; Peng, M.; Keppeke, G.D.; Sung, L.Y.; Liu, J.L. CTP synthase forms the cytoophidium in human hepatocellular carcinoma (2017), Exp. Cell Res., 361, 292-299 .
[Li 2018] Li, X.; Xie, J.; Hei, M.; Tang, J.; Wang, Y.; Foerster, E.; Zhao, S. High level of CTP synthase induces formation of cytoophidia in cortical neurons and impairs corticogenesis (2018), Histochem. Cell Biol., 149, 61-73 .
[Noree 2014] Noree, C.; Monfort, E.; Shiau, A.K.; Wilhelm, J.E. Common regulatory control of CTP synthase enzyme activity and filament formation (2014), Mol. Biol. Cell, 25, 2282-2290 .
[Aughey 2016] Aughey, G.; Grice, S.; Liu, J. The Interplay between Myc and CTP synthase in Drosophila (2016), PLoS Genet., 12, e1005867 .
[Sandalli 2014] Sandalli, C.; Saral, A.; Uelker, S.; Karaoglu, H.; Belduez, A.; Copur Cicek, A. Cloning, expression, and characterization of a novel CTP synthase gene from Anoxybacillus gonensis G2 (2014), Turk. J. Biol., 38, 111-117 .